Cytochrome P450 81F4 (CYP81F4, UniProt Q9SZU1)

Organism: Arabidopsis thaliana
EC: 1.14.-.-

Reactions catalysed
Glucobrassicin => Neoglucobrassicin

Function
Involved in indole glucosinolate biosynthesis. Catalyzes hydroxylation reactions of the glucosinolate indole ring. Converts indol-3-yl-methylglucosinolate (I3M) to 1-hydroxy-indol-3-yl-methylglucosinolate (1OH-I3M) intermediate. This hydroxy intermediates is converted to 1-methoxy-indol-3-yl-methylglucosinolate (1MO-I3M) by indole glucosinolate methyltransferase 1 and 2 (IGMT1 and IGMT2).